Regulon: pyrR regulon
Species: Mycobacterium tuberculosis H37Rv
Database: Abasy Atlas
Regulator gene: bifunctional pyrimidine operon regulatory protein/uracil phosphoribosyltransferase

Targets (3):
- Rv1573, phage protein: weak evidence
- Rv1572c: weak evidence
- wag31, cell wall synthesis protein Wag31: weak evidence
